Pathway figure: Moringa isothiocyanate-1 regulates Nrf2 and NFKB pathway in response to LPS-driven sepsis and inflammation
Paper: Moringa isothiocyanate-1 regulates Nrf2 and NF-κB pathway in response to LPS-driven sepsis and inflammation. Badi Sri Sailaja, et al. PLoS One. 2021;16(4):e0248691. PMC8016325, F6
Text mining of the figure suggests these Homo sapiens genes: KEAP1, IL6, MAF

Caption: MIC-1 increases the cellular content and nuclear translocation of Nrf2 by releasing it from the Keap-1 complex resulting in the heightened expression of Nrf2 target genes coding for antioxidant enzymes. MIC-1 also prevents the phosphorylation of the NF-κB inhibitor, Iκb, and nuclear translocation of NF-κB, thus suppressing the transcription of pro-inflammatory genes. ARE, antioxidant response element; Iκb, an inhibitor of kappa B; Keap1, Kelch-like ECH-associated protein1; MAF, Nrf2 transcriptional factor; Nrf2, nuclear factorE2-related factor 2; NF-κB, nuclear factor kappa B, RNA Pol II, RNA polymerase II; ROS, reactive oxygen species.
